MNXR187905: reaction in the MetaNetX namespace

Reaction: D-cystine + 2 glutathione = 2 D-cysteine
Not balanced or not checked.
Compounds:
- D-cystine (MNXM17062; chebi:35494), C6H12N2O4S2, charge 0, SMILES N[C@H](CSSC[C@@H](N)C(=O)O)C(=O)O
- glutathione (MNXM490899; chebi:57925), C10H16N3O6S, charge -1, SMILES [NH3+][C@@H](CCC(=O)N[C@@H](CS)C(=O)NCC(=O)[O-])C(=O)[O-]
- D-cysteine (MNXM2112; chebi:35236), C3H7NO2S, charge 0, SMILES [NH3+][C@H](CS)C(=O)[O-]

The same reaction in each source database:
- ModelSEED rxn48284: 2 GSH + D-cystine = 2 D-Cysteine
